SynGO synapse annotation of Drd2
GO-CAM causal activity model. Organism: Rattus norvegicus.
Rationale: Fig.6: "Electron micrographs showing immunoperoxidase labeling for the D2 receptor within dendrites (D2-d in panel a and c), spines (D2-s in panel b), and axon terminals (D2-t in panels d and e) within the ICMs (panels a and d) and BLA (panels b, c, and e) of the AMG" - "The D2R was frequently observed within dendrites (Fig. 6a, c) and spines (Fig. 6b)." - "The D2R was frequently found within axonal profiles (Fig. 6d, e). Some of these formed either symmetric or asymmetric synapses (Fig. 6e) onto spines or distal dendrites." - Based on the known transmembrane topology of the protein, the "integral component of ... membrane" term was chosen.. Experimental description: "Eleven adult male Spraque Dawley rats weighing 300-400 g were used in this study."

Annotated activities:
1. activity of Drd2 [electron microscopy, immunodetection assay: PMID 18340460]
   occurs in: postsynaptic membrane (part of glutamatergic synapse (part of amygdala)) [PMID 18340460]

Gene products: Drd2